MIR497HG (Homo sapiens): relations recorded in Comparative Toxicogenomics Database

MIR497HG is affected by sodium arsenite [PMID 34032870].